Regulon: CC1627 regulon
Species: Caulobacter crescentus CB15
Database: RegPrecise 3
Biological process: Sugar utilization
Regulator family: LacI
Regulator locus tag: CC1627
Regulog: CC1627 - Caulobacterales
Regulator type: Transcription factor
Regulation mode: repressor
Size: 9 genes in 4 operons
Method: comparative genomics reconstruction; positions are relative to the first gene's start codon

Regulated operons:
- CC1627. Site: CAATGTAATCGAATTCATCG at -116 (score 4.7). Genes: CC1627: Transcriptional regulator, LacI family.
- CC1634-CC1635. Site: CAATGTAACCCATTTCATGG at -117 (score 4.7). Genes: CC1634: Glucose-methanol-choline (GMC) oxidoreductase:NAD binding site; CC1635: hypothetical protein.
- CC1628-CC1629-CC1630-CC1631-cyc. Site: CGATGAATTCGATTACATTG at -81 (score 4.7). Genes: CC1628: nucleoside:H symporter; CC1629: Sugar phosphate isomerases/epimerases; CC1630: Oxidoreductase (EC 1.1.1.-); CC1631: Sugar phosphate isomerases/epimerases; cyc (CC1632): Cytochrome c2.
- PF06439. Site: CCATGAAATGGGTTACATTG at -54 (score 4.7). Genes: PF06439 (CC1633): Domain of Unknown Function (DUF1080).
